TAAR9 (trace amine associated receptor 9 (gene/pseudogene))
Signalling relations curated in SPIKE. Organism: Homo sapiens.

- Member of: Rhodopsin-alpha (family)